Protoporphyrin IX (PpIX) generation in normal and cancer cells
MEK reduces cancer-specific PpIX accumulation through the RSK-ABCB1 and HIF-1α-FECH axes. Vipin Shankar Chelakkot, et al. Sci Rep. 2020;10:22124. PMC7747616, Figure 1

Schematic representation of protoporphyrin IX (PpIX) generation in normal and cancer cells. Upon exogenous stimulation with 5-ALA, cells generate PpIX via the haem biosynthesis pathway. PpIX is subsequently converted to haem by FECH or transported outside the cells through efflux receptors such as ABCB1. As oncogenic transformation activates enzymes of the haem biosynthesis pathway, cancer cells generate PpIX more efficiently than normal cells. As the Ras/MEK pathway promotes PpIX conversion to haem and PpIX efflux through ABCB1, MEK inhibition further enhances PpIX accumulation in cancer cells.

Text mining of the figure suggests these Homo sapiens genes: ABCB1, FECH, MAP2K1, MAP2K2
